Interconversion of polyamines

Organism: Homo sapiens
Source: Reactome R-HSA-351200; GO: polyamine biosynthetic process (GO:0006596)

Part of: Metabolism of polyamines

The reactions catalyzed by aminopropyl-transferases annotated above are generally irreversible. But spermine and spermidine can be recycled respectively into spermidine and putrescine. These events require the formation of N-acetylated intermediates, N1-acetylspermine and N1-acetylspermidine catalyzed by a cytosolic acetyl-CoA:spermidine/spermine N1-acetyl-tranferase (SSAT) enzyme.
Subsequently, polyamine-oxidase (PAO), a FAD enzyme present in the peroxysomes, yields a polyamine with release of an aldehyde (3-acetamindopropanal) and H2O2.
In addition, SMOX, a FAD-dependent, polyamine oxidase (PAOh1/SMO) that can efficiently use spermine as a substrate and is involved in interconversion reactions.
References, PMID: 15221502, 15784477, 12686127, 11564948

Steps, following the curated links (steps without a link are placed after those that make their inputs):

1. Spermine => N-acetylated spermine
Spermidine/spermine N1-acetyltransferase (SAT1, also known as diamine acetyltransferase 1) acetylates spermine (SPN) to yield N-acetylspermine (NASPN). This is the rate-limiting step in polyamine catabolism (Hegde et al. 2007).
Reaction: Ac-CoA + SPN -> NASPN + CoA-SH + H+
Compartment: cytosol
Catalysed by: SAT1, diamine N-acetyltransferase activity (EC 2.3.1.57)
Where:
  Ac-CoA = acetyl-CoA(4-)
  SPN = spermine(4+)
  NASPN = N(1)-acetylsperminium(3+)
  CoA-SH = coenzyme A(4-)
References, PMID: 15784477, 1985966, 17516632
Follows, from another pathway: dc-Adenosyl methionine + Spermidine => Spermine + 5'-methylthioadenosine (in Metabolism of polyamines)
Next: step 2

2. N-acetylated spermine (cytosol)=>N-acetylated spermine (peroxisomal)
N-acetylspermine (NASPN) is transported from the cytosol to the peroxisomal matrix. While the transport process has been characterized, no transport protein has been identified (Moinard et al. 2005).
Reaction: NASPN [cytosol] -> NASPN [peroxisomal matrix]
References, PMID: 15784477
Next: step 3

3. PAOX:FAD oxidises NASPN to SPM
Acetylated spermine (NASPN) is oxidised by the flavoenzyme polyamine oxidase (PAOX, woth FAD as cofactor) to produce spermidine (SPM). PAOX is involved in the back-conversion of polyamines and thus the regulation of their intracellular concentrations (Vujcic et al. 2003).
Reaction: NASPN + H2O + O2 -> 3AAPNAL + SPM + H2O2
Compartment: peroxisomal matrix
Catalysed by: PAOX:FAD, N(1)-acetylpolyamine oxidase activity (EC 1.5.3.13)
Where:
  3AAPNAL = 3-acetamidopropanal
  SPM = spermidine(3+)
  PAOX:FAD = complex of PAOX, FAD(3-)
References, PMID: 12477380

4. SMOX-3 oxidises SPN to SPM
Spermine oxidase (SMOX, PAOh1, SMO) is a polyamine oxidase flavoenzyme that catalyses the oxidation of spermine (SPN) to spermidine (SPM). It plays an important role in the regulation of endogenous polyamine intracellular concentration. Five different isozymes are produced by alternative splicing with isozyme 3 being the major isoform and possessing the highest affinity for spermine. It is highly inducible by specific antitumor polyamine analogues (Wang et al. 2001).
Reaction: SPN + H2O + O2 -> SPM + H2O2 + 3APAL
Compartment: peroxisomal matrix
Catalysed by: SMOX-3 [cytosol], spermine oxidase activity (EC 1.5.3.16)
Where:
  3APAL = 3-ammoniopropanal
References, PMID: 12727196, 11454677, 12141946

5. Spermidine => N-acetylated spermidine
Spermidine/spermine N1-acetyltransferase (SAT1, also known as diamine acetyltransferase 1) acetylates spermidine (SPM) to yield N-acetylspermidine (NASPM). This is the rate-limiting step in polyamine catabolism (Casero et al. 1991; Fogel-Petrovic et al. 1993).
Reaction: Ac-CoA + SPM -> NASPM + CoA-SH + H+
Compartment: cytosol
Catalysed by: SAT1, diamine N-acetyltransferase activity (EC 2.3.1.57)
Where:
  NASPM = N(1)-acetylspermidinium(2+)
References, PMID: 1985966, 8360194
Follows, from another pathway: Putrescine + dc-Adenosyl methionine => Spermidine + 5'-methylthioadenosine (in Metabolism of polyamines)
Next: step 6

6. N-acetylated spermidine (cytosol)=>N-acetylated spermidine (peroxisomal)
N-acetylspermidine (NASPM) is transported from the cytosol to the peroxisomal matrix. While the transport process has been characterized, no transport protein has been identified (Moinard et al. 2005).
Reaction: NASPM [cytosol] -> NASPM [peroxisomal matrix]
References, PMID: 15784477
Next: step 7

7. PAO:FAD oxidises NASPM to PTCN
Acetylated spermidine (NASPM) is oxidised by the flavoenzyme polyamine oxidase (PAOX, with FAD as cofactor) to produce putrescine (PTCN). PAOX is involved in the back-conversion of polyamines and thus the regulation of their intracellular concentrations (Vujcic et al. 2003).
Reaction: NASPM + H2O + O2 -> 3AAPNAL + H2O2 + PTCN
Compartment: peroxisomal matrix
Catalysed by: PAOX:FAD, N(1)-acetylpolyamine oxidase activity (EC 1.5.3.13)
Where:
  PTCN = 1,4-butanediammonium
References, PMID: 12477380

Participating genes (3): PAOX, SAT1, SMOX